Myristoyllysylphophatidylglycerol (cpd15783) in ModelSEED biochemistry

formula C40H80N2O11P, charge 1, mass 795.0

Formed in:
- ATP + L-Lysine + Phosphatidylglycerol ditetradecanoyl <=> PPi + AMP + Myristoyllysylphophatidylglycerol (rxn10326)
Consumed in:
- 0.01816 phosphatidylethanolamine ditetradecanoyl + 0.07327 phosphatidylethanolamine dihexadecanoyl + 0.02483 phosphatidylethanolamine dioctadecanoyl + 0.005699 Phosphatidylglycerol ditetradecanoyl + 0.02308 Phosphatidylglycerol dihexadecanoyl + 0.007846 Phosphatidylglycerol dioctadecanoyl + 0.05369 Diisoheptadecanoylphosphatidylethanolamine + 0.1262 Dianteisoheptadecanoylphosphatidylethanolamine + 0.008684 Diisotetradecanoylphosphatidylethanolamine + 0.1459 Diisopentadecanoylphosphatidylethanolamine + 0.2473 Dianteisopentadecanoylphosphatidylethanolamine + 0.0341 Diisohexadecanoylphosphatidylethanolamine + 0.008709 Triglucosyl-1,2 dipalmitoylglycerol + 0.002095 Triglucosyl-1,2 dimyristoylglycerol + 0.003029 Triglucosyl-1,2 distearoylglycerol + 0.006468 Triglucosyl-1,2 diisoheptadecanoylglycerol + 0.0152 Triglucosyl-1,2 dianteisoheptadecanoylglycerol + 0.001002 Triglucosyl-1,2 diisotetradecanoylglycerol + 0.0171 Triglucosyl-1,2 diisopentadecanoylglycerol + 0.02897 Triglucosyl-1,2 dianteisopentadecanoylglycerol + 0.004053 Triglucosyl-1,2 diisohexadecanoylglycerol + 0.01694 Diisoheptadecanoylphosphatidylglycerol + 0.03982 Dianteisoheptadecanoylphosphatidylglycerol + 0.002726 Diisotetradecanoylphosphatidylglycerol + 0.04589 Diisopentadecanoylphosphatidylglycerol + 0.07776 Dianteisopentadecanoylphosphatidylglycerol + 0.01074 Diisohexadecanoylphosphatidylglycerol + 0.01447 Diglucosyl-1,2 dipalmitoylglycerol + 0.003517 Diglucosyl-1,2 dimyristoylglycerol + 0.004989 Diglucosyl-1,2 distearoylglycerol + 0.0107 Diglucosyl-1,2 diisoheptadecanoylglycerol + 0.02515 Diglucosyl-1,2 dianteisoheptadecanoylglycerol + 0.001682 Diglucosyl-1,2 diisotetradecanoylglycerol + 0.02855 Diglucosyl-1,2 diisopentadecanoylglycerol + 0.04838 Diglucosyl-1,2 dianteisopentadecanoylglycerol + 0.006735 Diglucosyl-1,2 diisohexadecanoylglycerol + 0.01119 Monoglucosyl-1,2 dipalmitoylglycerol + 0.00276 Monoglucosyl-1,2 dimyristoylglycerol + 0.003807 Monoglucosyl-1,2 distearoylglycerol + 0.008216 Monoglucosyl-1,2 diisoheptadecanoylglycerol + 0.01931 Monoglucosyl-1,2 dianteisoheptadecanoylglycerol + 0.00132 Monoglucosyl-1,2 diisotetradecanoylglycerol + 0.02224 Monoglucosyl-1,2 diisopentadecanoylglycerol + 0.03768 Monoglucosyl-1,2 dianteisopentadecanoylglycerol + 0.005208 Monoglucosyl-1,2 diisohexadecanoylglycerol + 0.002845 Palmitoyllysylphophatidylglycerol + 0.0006934 Myristoyllysylphophatidylglycerol + 0.0009777 Stearoyllysylphophatidylglycerol + 0.0021 Isoheptadecanoyllysylphophatidylglycerol + 0.004935 Anteisoheptadecanoyllysylphophatidylglycerol + 0.0003316 Isotetradecanoyllysylphophatidylglycerol + 0.005621 Isopentadecanoyllysylphophatidylglycerol + 0.009523 Anteisopentadecanoyllysylphophatidylglycerol + 0.001324 Isohexadecanoyllysylphophatidylglycerol + 0.0005977 Palmitoylcardiolipin (B. subtilis) + 0.0001484 Myristoylcardiolipin (B. subtilis) + 0.0002022 Stearoylcardiolipin (B. subtilis) + 0.0004375 Isoheptadecanoylcardiolipin (B. subtilis) + 0.001028 Anteisoheptadecanoylcardiolipin (B. subtilis) + 0.001192 Isopentadecanoylcardiolipin (B. subtilis) + 0.002019 Anteisopentadecanoylcardiolipin (B. subtilis) + 0.0002781 Isohexadecanoylcardiolipin (B. subtilis) <=> Lipid composition of B. subtilis (rxn10201)
- 0.0115188 Phosphatidylglycerol ditetradecanoyl + 0.0466491 Phosphatidylglycerol dihexadecanoyl + 0.0158583 Phosphatidylglycerol dioctadecanoyl + 0.0176025 Triglucosyl-1,2 dipalmitoylglycerol + 0.00423439 Triglucosyl-1,2 dimyristoylglycerol + 0.00612218 Triglucosyl-1,2 distearoylglycerol + 0.0130731 Triglucosyl-1,2 diisoheptadecanoylglycerol + 0.0307221 Triglucosyl-1,2 dianteisoheptadecanoylglycerol + 0.00202523 Triglucosyl-1,2 diisotetradecanoylglycerol + 0.0345623 Triglucosyl-1,2 diisopentadecanoylglycerol + 0.0585539 Triglucosyl-1,2 dianteisopentadecanoylglycerol + 0.00819188 Triglucosyl-1,2 diisohexadecanoylglycerol + 0.0342389 Diisoheptadecanoylphosphatidylglycerol + 0.0804838 Dianteisoheptadecanoylphosphatidylglycerol + 0.00550976 Diisotetradecanoylphosphatidylglycerol + 0.0927524 Diisopentadecanoylphosphatidylglycerol + 0.157168 Dianteisopentadecanoylphosphatidylglycerol + 0.0217076 Diisohexadecanoylphosphatidylglycerol + 0.0292466 Diglucosyl-1,2 dipalmitoylglycerol + 0.00710852 Diglucosyl-1,2 dimyristoylglycerol + 0.0100837 Diglucosyl-1,2 distearoylglycerol + 0.0216267 Diglucosyl-1,2 diisoheptadecanoylglycerol + 0.0508329 Diglucosyl-1,2 dianteisoheptadecanoylglycerol + 0.00339964 Diglucosyl-1,2 diisotetradecanoylglycerol + 0.057705 Diglucosyl-1,2 diisopentadecanoylglycerol + 0.0977851 Diglucosyl-1,2 dianteisopentadecanoylglycerol + 0.0136127 Diglucosyl-1,2 diisohexadecanoylglycerol + 0.0226171 Monoglucosyl-1,2 dipalmitoylglycerol + 0.00557848 Monoglucosyl-1,2 dimyristoylglycerol + 0.00769467 Monoglucosyl-1,2 distearoylglycerol + 0.0166061 Monoglucosyl-1,2 diisoheptadecanoylglycerol + 0.0390292 Monoglucosyl-1,2 dianteisoheptadecanoylglycerol + 0.00266797 Monoglucosyl-1,2 diisotetradecanoylglycerol + 0.0449513 Monoglucosyl-1,2 diisopentadecanoylglycerol + 0.0761584 Monoglucosyl-1,2 dianteisopentadecanoylglycerol + 0.0105264 Monoglucosyl-1,2 diisohexadecanoylglycerol + 0.00575028 Palmitoyllysylphophatidylglycerol + 0.00140149 Myristoyllysylphophatidylglycerol + 0.00197612 Stearoyllysylphophatidylglycerol + 0.0042445 Isoheptadecanoyllysylphophatidylglycerol + 0.00997457 Anteisoheptadecanoyllysylphophatidylglycerol + 0.000670226 Isotetradecanoyllysylphophatidylglycerol + 0.0113611 Isopentadecanoyllysylphophatidylglycerol + 0.0192478 Anteisopentadecanoyllysylphophatidylglycerol + 0.00267606 Isohexadecanoyllysylphophatidylglycerol + 0.00120806 Palmitoylcardiolipin (B. subtilis) + 0.000299945 Myristoylcardiolipin (B. subtilis) + 0.000408685 Stearoylcardiolipin (B. subtilis) + 0.00088427 Isoheptadecanoylcardiolipin (B. subtilis) + 0.00207778 Anteisoheptadecanoylcardiolipin (B. subtilis) + 0.00240926 Isopentadecanoylcardiolipin (B. subtilis) + 0.00408078 Anteisopentadecanoylcardiolipin (B. subtilis) + 0.000562093 Isohexadecanoylcardiolipin (B. subtilis) <=> Lipid composition of B. subtilis (rxn13568)